Reaction: acetohydroxybutyrate (MNXM10551) + NADPH (MNXM738702) = (2R,3R)-2,3-dihydroxy-3-methylpentanoate (MNXM1202) + NADP(+) (MNXM5)
Not balanced or not checked.
Compounds:
- acetohydroxybutyrate (MNXM10551; seedM:cpd16794)
- NADPH (MNXM738702; chebi:57783), C21H26N7O17P3, charge -4, SMILES NC(=O)C1=CN([C@@H]2O[C@H](COP(=O)([O-])OP(=O)([O-])OC[C@H]3O[C@@H](N4C=NC5=C4N=CN=C5N)[C@H](OP(=O)([O-])[O-])[C@@H]3O)[C@@H](O)[C@H]2O)C=CC1
- (2R,3R)-2,3-dihydroxy-3-methylpentanoate (MNXM1202; chebi:49258), C6H11O4, charge -1, SMILES CC[C@@](C)(O)[C@@H](O)C(=O)[O-]
- NADP(+) (MNXM5; chebi:58349), C21H25N7O17P3, charge -3, SMILES NC(=O)C1=CC=C[N+]([C@@H]2O[C@H](COP(=O)([O-])OP(=O)([O-])OC[C@H]3O[C@@H](N4C=NC5=C4N=CN=C5N)[C@H](OP(=O)([O-])[O-])[C@@H]3O)[C@@H](O)[C@H]2O)=C1

The same reaction in each source database:
- ModelSEED: NADPH + H+ + acetohydroxybutyrate = NADP + 2,3-Dihydroxy-3-methylvalerate

Names: Ketol-acid reductoisomerase, mitochondrial; ILV5_2; Ketol-acid reductoisomerase

Source identifiers: ModelSEED rxn13009
MetaNetX MNXR137280
